thyroid gland development enabled by nkx2.4b Drer
Organism: Danio rerio
Type: Gene Ontology causal activity model
Gene products: nkx2.4b

Activities:
1. activity of nkx2.4b [PMID 32644242]
   is causally upstream of or within thyroid gland development [PMID 32644242]